Organism: Neisseria meningitidis serogroup B (strain ATCC BAA-335 / MC58)

Sub-pathway: precorrin-2 from uroporphyrinogen III
Step 1 of 1: Siroheme synthase, gene cysG (NMB1156), UniProt P95370, EC 2.1.1.107, 1.3.1.76, 4.99.1.4
  uroporphyrinogen III + 2 S-adenosyl-L-methionine = precorrin-2 + 2 S-adenosyl-L-homocysteine + H(+) [RHEA:32459]
  precorrin-2 + NAD(+) = sirohydrochlorin + NADH + 2 H(+) [RHEA:15613]
  siroheme + 2 H(+) = sirohydrochlorin + Fe(2+) [RHEA:24360]
  Evidence for the pathway: by sequence model

Sub-pathway: sirohydrochlorin from precorrin-2
Step 1 of 1: Siroheme synthase, gene cysG (NMB1156), UniProt P95370, EC 2.1.1.107, 1.3.1.76, 4.99.1.4
  uroporphyrinogen III + 2 S-adenosyl-L-methionine = precorrin-2 + 2 S-adenosyl-L-homocysteine + H(+) [RHEA:32459]
  precorrin-2 + NAD(+) = sirohydrochlorin + NADH + 2 H(+) [RHEA:15613]
  siroheme + 2 H(+) = sirohydrochlorin + Fe(2+) [RHEA:24360]
  Function: Multifunctional enzyme that catalyzes the SAM-dependent methylations of uroporphyrinogen III at position C-2 and C-7 to form precorrin-2 via precorrin-1. Then it catalyzes the NAD-dependent ring dehydrogenation of precorrin-2 to yield sirohydrochlorin. Finally, it catalyzes the ferrochelation of sirohydrochlorin to yield siroheme.
  Evidence for the pathway: by sequence model

Pathway: adenosylcobalamin biosynthesis (cofactor biosynthesis) in Neisseria meningitidis serogroup B (strain ATCC BAA-335 / MC58).
